PRR16 (Homo sapiens): relations recorded in Comparative Toxicogenomics Database
Gene-to-gene relations here were derived automatically, often by joining two papers through a shared chemical. They need not mean that one gene acts on the other.

PRR16 has its expression controlled by NOG [PMID 27188386].
PRR16 has its state changed by AQP7 [PMID 11972053, 32406909]; AQP9 [PMID 11972053, 19341753, 32406909]; AS3MT [PMID 28537708, 32406909]; CTSL [PMID 23968587, 32406909]; GSTO1 [PMID 16930657, 32406909]; PNP [PMID 12928150, 19248796, 32406909]; SLCO1B1 [PMID 16479312, 32406909].
PRR16 is affected by 17beta-estradiol [PMID 22574217]; 2-methylcholine [PMID 21179406]; 2-palmitoylglycerol [PMID 37199045]; Arsenic [PMID 25304211]; Arsenic Trioxide [PMID 15761015, 26705709]; Copper [PMID 20971185]; Didecyldimethylammonium [PMID 32763356]; aflatoxin B1 [PMID 27153756, 30157460]; all-trans-retinoic acid [PMID 21934132, 23724009]; arsenite(3-) [PMID 23974009, 32406909]; benzo[a]pyrene [PMID 27901495]; bisphenol A [PMID 31601247]; calcitriol [PMID 21592394, 26485663]; cyclosporin A [PMID 20106945]; dexamethasone [PMID 25136773]; dorsomorphin [PMID 27188386]; doxorubicin [PMID 29803840]; entinostat [PMID 26272509, 27188386]; folic acid [PMID 17320366]; fulvestrant [PMID 31601247]; lithium chloride [PMID 15711924]; nickel atom [PMID 24768652]; nickel sulfate [PMID 22714537]; panobinostat [PMID 26272509, 27188386]; phenylmercury acetate [PMID 26272509, 27188386].
PRR16 is affected by potassium chromate [PMID 22714537]; silicon dioxide [PMID 25351596]; testosterone [PMID 21592394, 33359661]; thapsigargin [PMID 22378314]; trichostatin A [PMID 24935251]; tunicamycin [PMID 22378314]; valproic acid [PMID 23179753, 24383497, 24935251, 28001369].
PRR16 is in a complex with G3BP1.